One subsystem of Human-GEM, a genome-scale metabolic model of Homo sapiens: 67 reactions and 57 genes.

reaction | equation | compartment | EC | gene rule | PMID
Arachidonate:oxygen oxidoreductase | arachidonate + 2 O2 → prostaglandin G2 | endoplasmic reticulum | 1.14.99.1 | PTGS2 or PTGS1 | 4521806, 4776443
prostaglandin-endoperoxide synthase (prostaglandin G2) | H+ + NADPH + prostaglandin G2 → H2O + NADP+ + prostaglandin H2 | endoplasmic reticulum | 1.14.99.1 | PTGS2 or PTGS1 | 4514999
prostaglandin I2 synthase (prostaglandin H2) | prostaglandin H2 → prostaglandin I2 | endoplasmic reticulum | 5.3.99.4 | PTGIS | 15115769
prostaglandin I2 hydrolysis | H2O + prostaglandin I2 → 6-oxo-prostaglandin F1alpha | endoplasmic reticulum | - | - | 10534257
thromboxane A synthase (prostaglandin H2) | prostaglandin H2 → thromboxane A2 | endoplasmic reticulum | 5.3.99.5 | TBXAS1 | 7925341, 11465543
thromboxane A2 hydrolysis | H2O + thromboxane A2 → thromboxane B2 | endoplasmic reticulum | - | - | -
NAD Dependent 11-Hydroxythromboxane B2 Dehydrogenase | 11-dehydro-thromboxane B2 + H+ + NADH ⇌ NAD+ + thromboxane B2 | cytosol | - | - | -
prostaglandin I2 hydrolysis | H2O + prostaglandin I2 → 6-oxo-prostaglandin F1alpha | cytosol | - | - | -
6-oxo-prostaglandin E1 reduction | 6-oxo-prostaglandin E1 + H+ + NADH ⇌ 6-oxo-prostaglandin F1alpha + NAD+ | cytosol | - | - | -
6-oxo-prostaglandin F1alpha reduction | 6-oxo-prostaglandin F1alpha + 2 H+ + 2 NADH → H2O + 2 NAD+ + prostaglandin F1alpha | cytosol | - | - | -
scavenger receptor class F (prostaglandin A2) | H2O + prostaglandin A2 ⇌ prostaglandin E2 | cytosol | 4.2.1.- | SCARF2 | 10200320, 234423
prostaglandin B2 hydrolysis | prostaglandin E2 → H2O + prostaglandin B2 | cytosol | - | - | 11447235
prostaglandin-A1 Delta-isomerase (prostaglandin B2) | prostaglandin B2 ⇌ prostaglandin C2 | cytosol | 5.3.3.9 | - | 234423
prostaglandin A2 to prostaglandin C2 conversion | prostaglandin A2 ⇌ prostaglandin C2 | cytosol | 5.3.-.- | - | 234423
prostaglandin-PGE2-glyceryl ester hydrolysis | H2O + prostaglandin-PGE2-glyceryl ester ⇌ glycerol + H+ + prostaglandin E2 | cytosol | 3.1.-.- | - | 11447235
prostaglandin-PGE2-1-glyceryl ester hydrolysis | H2O + prostaglandin-PGE2-1-glyceryl ester ⇌ glycerol + H+ + prostaglandin E2 | cytosol | 3.1.-.- | - | 11447235
prostaglandin-PGE2-3-glyceryl ester hydrolysis | H2O + prostaglandin-PGE2-3-glyceryl ester ⇌ glycerol + H+ + prostaglandin E2 | cytosol | 3.1.-.- | - | 11447235
15-keto-prostaglandin F2alpha reduction | 15-keto-prostaglandin F2alpha + H+ + NADH ⇌ NAD+ + prostaglandin F2alpha | cytosol | - | HPGD | -
prostaglandin-F synthase (prostaglandin F2alpha) | NAD+ + prostaglandin F2alpha → H+ + NADH + prostaglandin H2 | cytosol | 1.1.1.188 | - | -
prostaglandin E synthase (prostaglandin H2) | prostaglandin H2 → prostaglandin E2 | cytosol | 5.3.99.3 | PTGES3 or PTGES2 or PTGES | 10922363
prostaglandin-D synthase (prostaglandin H2) | prostaglandin H2 → prostaglandin D2 | cytosol | 5.3.99.2 | PTGDS or HPGDS | -
aldo-keto reductase (prostaglandin D2) | H+ + NADPH + prostaglandin D2 ⇌ NADP+ + prostaglandin F2alpha | cytosol | 1.1.1.188 | AKR1C3 | -
aldo-keto reductase (prostaglandin F2alpha) | NADP+ + prostaglandin F2alpha → H+ + NADPH + prostaglandin H2 | cytosol | 1.1.1.188 | AKR1C3 | 12543809, 7948008
thromboxane A synthase (12(S)-HHT) | 12(S)-HHT + H+ + malonic-dialdehyde ⇌ prostaglandin H2 | cytosol | 5.3.99.5 | TBXAS1 | 6812567, 6440597, 11097184
carbonyl reductase (NADPH) (prostaglandin F2alpha) | NADP+ + prostaglandin F2alpha → H+ + NADPH + prostaglandin E2 | cytosol | 1.1.1.184, 1.1.1.189 | DHRS4 or CBR1 or CBR3 or AKR1C3 | -
prostaglandin D2 dehydration (prostaglandin J2) | prostaglandin D2 → H2O + prostaglandin J2 | cytosol | - | - | 6578214, 11786541
prostaglandin-F synthase (GSH) | GSH + prostaglandin J2 ⇌ S-(PGJ2)-glutathione | cytosol | 1.1.1.188, 2.5.1.18 | MGST1 or GSTO2 or GSTP1 or MGST2 or GSTZ1 or GSTT2B or GSTM1 or GSTM5 or GSTM3 or MGST3 or PTGES or GSTO1 or HPGDS or GSTM4 or GSTA4 or GSTA3 or GSTA5 or AKR1C3 or GSTK1 or GSTM2 or GSTA1 or GSTA2 | 9755286
delta-12-prostaglandin J2 to prostaglandin J2 conversion | delta-12-prostaglandin J2 ⇌ prostaglandin J2 | cytosol | - | - | -
15-deoxy-prostaglandin J2 hydrolysis to prostaglandin J2 | 15-deoxy-prostaglandin J2 + H2O ⇌ prostaglandin J2 | cytosol | - | - | 10200320, 8521498, 11786541
prostaglandin D2 dehydration (15-deoxy-delta-12,14-PGD2) | prostaglandin D2 → 15-deoxy-delta-12,14-PGD2 + H2O | cytosol | - | - | 8521498, 11786541, 34620168
15-dehydro-prostaglandin D2 reduction | 15-dehydro-prostaglandin D2 + H+ + NADPH ⇌ NADP+ + prostaglandin D2 | cytosol | - | - | -
9-deoxy-delta12-PGD2 hydrolysis | 9-deoxy-delta12-PGD2 + H2O ⇌ 2 H+ + prostaglandin D2 | cytosol | - | - | 9755286
prostaglandin D2 dehydration (prostaglandin J2) | prostaglandin D2 → H2O + prostaglandin J2 | endoplasmic reticulum | - | - | 6578214, 11786541
prostaglandin D2 dehydration (delta-12-prostaglandin J2) | prostaglandin D2 → delta-12-prostaglandin J2 + H2O | endoplasmic reticulum | - | - | 6578214, 11786541
13,14-dihydro-15-keto-PGD2 to 15-dehydro-prostaglandin D2 conversion | 13,14-dihydro-15-keto-PGD2 ⇌ 15-dehydro-prostaglandin D2 + 2 H+ | cytosol | - | - | -
15-hydroxyprostaglandin dehydrogenase (15-oxo-prostaglandin E2-glyceryl ester) | 15-oxo-prostaglandin E2-glyceryl ester + H+ + NADPH ⇌ NADP+ + prostaglandin-PGE2-glyceryl ester | cytosol | 1.1.1.141 | HPGD | -
prostaglandin-PGB2-glyceryl ester hydrolysis | H2O + prostaglandin-PGB2-glyceryl ester ⇌ prostaglandin-PGE2-glyceryl ester | cytosol | - | - | 11447235
phosphatidate phosphatase (1-lyso-2-arachidonoyl-phosphatidate) | 1-lyso-2-arachidonoyl-phosphatidate + H2O ⇌ 2-arachidonoylglycerol + Pi | cytosol | 3.1.3.4 | PLPP1 or LPIN2 or PLPPR2 or PLPPR4 or PLPPR3 or LPIN3 or LPIN1 or PLPP2 or PLPP5 or PLPP3 or PLPP4 | 11641243
fatty acid amide hydrolase (2-arachidonoylglycerol) | 2-arachidonoylglycerol + H2O → arachidonate + glycerol + H+ | cytosol | 3.5.1.99 | FAAH | 12023533, 11585048
fatty acylamide amidohydrolase | arachidonate + ethanolamine → anandamide + H2O | cytosol | 3.5.1.99 | FAAH | 11585048, 12023533, 12060782
prostaglandin-endoperoxide synthase (2-arachidonoylglycerol) | 2-arachidonoylglycerol + O2 → 12-hydroperoxyeicosatetraenoate-glyceryl-ester | cytosol | 1.14.99.1 | PTGS2 or PTGS1 | 12244105
8-peroxy-(5Z,9E,11Z,14Z)-eicosatetraenoate to 5,9-cyclo-6,8-cycloperoxy-12-hydroperoxy-(10E,14Z)-eicosadienoate conversion | 8-peroxy-(5Z,9E,11Z,14Z)-eicosatetraenoate + ascorbate + O2 → 5,9-cyclo-6,8-cycloperoxy-12-hydroperoxy-(10E,14Z)-eicosadienoate + monodehydroascorbate | cytosol | - | - | 2123555
5,9-cyclo-6,8-cycloperoxy-12-hydroperoxy-(10E,14Z)-eicosadienoate to 5,9-cyclo-6,8,12-trihydroxy-(10E,14Z)-eicosadienoic acid conversion | 5,9-cyclo-6,8-cycloperoxy-12-hydroperoxy-(10E,14Z)-eicosadienoate + 2 ascorbate → 5,9-cyclo-6,8,12-trihydroxy-(10E,14Z)-eicosadienoic acid + 2 dehydroascorbic acid + H2O | cytosol | - | - | 2123555
9-peroxy-(5Z,7E,11Z,14Z)-eicosatetraenoate to 9,11-cycloperoxy-5-hydroperoxy-(6E,14Z)-eicosadienoate conversion | 9-peroxy-(5Z,7E,11Z,14Z)-eicosatetraenoate + ascorbate + O2 → 9,11-cycloperoxy-5-hydroperoxy-(6E,14Z)-eicosadienoate + monodehydroascorbate | cytosol | - | - | 2123555
9,11-cycloperoxy-5-hydroperoxy-(6E,14Z)-eicosadienoate to 5,9,11-trihydroxyprosta-(6E,14Z)-dien-1-oate conversion | 9,11-cycloperoxy-5-hydroperoxy-(6E,14Z)-eicosadienoate + 2 ascorbate → 5,9,11-trihydroxyprosta-(6E,14Z)-dien-1-oate + 2 dehydroascorbic acid + H2O | cytosol | - | - | 2123555
11-peroxy-(5Z,8Z,12E,14Z)-eicosatetraenoate to 9,11-cycloperoxy-15-hydroperoxy-(5Z,13E)-eicosadienoate conversion | 11-peroxy-(5Z,8Z,12E,14Z)-eicosatetraenoate + ascorbate + O2 → 9,11-cycloperoxy-15-hydroperoxy-(5Z,13E)-eicosadienoate + monodehydroascorbate | cytosol | - | - | 2123555
9,11,15-trihydroxyprosta-(5Z,13E)-dien-1-oate hydrolysis | 9,11,15-trihydroxyprosta-(5Z,13E)-dien-1-oate + H2O ⇌ 9,11-cycloperoxy-15-hydroperoxy-(5Z,13E)-eicosadienoate + 4 H+ | cytosol | - | - | 2123555
12-peroxy-(5Z,8Z,10E,14Z)-eicosatetraenoate to 11,15-cyclo-12,14-cycloperoxy-8-hydroperoxy-(5Z,9E)-eicosadienoate conversion | 12-peroxy-(5Z,8Z,10E,14Z)-eicosatetraenoate + ascorbate + O2 → 11,15-cyclo-12,14-cycloperoxy-8-hydroperoxy-(5Z,9E)-eicosadienoate + monodehydroascorbate | cytosol | - | - | 2123555
11,15-cyclo-12,14-cycloperoxy-8-hydroperoxy-(5Z,9E)-eicosadienoate to 11,15-cyclo-8,12,14-trihydroxy-(5Z,9E)-eicosadienoic acid conversion | 11,15-cyclo-12,14-cycloperoxy-8-hydroperoxy-(5Z,9E)-eicosadienoate + 4 H+ ⇌ 11,15-cyclo-8,12,14-trihydroxy-(5Z,9E)-eicosadienoic acid + H2O | cytosol | - | - | 2123555
glutathione transferase (prostaglandin A2) | GSH + prostaglandin A2 ⇌ S-(PGA2)-glutathione | cytosol | 2.5.1.18 | MGST1 or GSTO2 or GSTP1 or MGST2 or GSTZ1 or GSTT2B or GSTM1 or GSTM5 or GSTM3 or MGST3 or PTGES or GSTO1 or HPGDS or GSTM4 or GSTA4 or GSTA3 or GSTA5 or GSTK1 or GSTM2 or GSTA1 or GSTA2 | 9755286
15-deoxy-delta-12,14-PGJ2 hydrolysis | 15-deoxy-delta-12,14-PGJ2 + H2O ⇌ delta-12-prostaglandin J2 | cytosol | - | - | -
15-deoxy-prostaglandin J2 hydrolysis to delta-12-prostaglandin J2 | 15-deoxy-prostaglandin J2 + H2O ⇌ delta-12-prostaglandin J2 | cytosol | - | - | 11786541, 8521498
glutathione transferase (delta-12-prostaglandin J2) | delta-12-prostaglandin J2 + GSH ⇌ S-(9-deoxy-delta9,12-PGD2)-glutathione | cytosol | 2.5.1.18 | MGST1 or GSTO2 or GSTP1 or MGST2 or GSTZ1 or GSTT2B or GSTM1 or GSTM5 or GSTM3 or MGST3 or PTGES or GSTO1 or HPGDS or GSTM4 or GSTA4 or GSTA3 or GSTA5 or GSTK1 or GSTM2 or GSTA1 or GSTA2 | 9755286
aldo-keto reductase (S-(9-deoxy-delta9,12-PGD2)-glutathione) | H+ + NADPH + S-(9-deoxy-delta9,12-PGD2)-glutathione ⇌ NADP+ + S-(11-OH-9-deoxy-delta9,12-PGD2)-glutathione | cytosol | 1.1.1.188 | AKR1C3 | 9755286
glutathione transferase (9-deoxy-delta12-PGD2) | 9-deoxy-delta12-PGD2 + GSH ⇌ S-(9-deoxy-delta12-PGD2)-glutathione | cytosol | 2.5.1.18 | MGST1 or GSTO2 or GSTP1 or MGST2 or GSTZ1 or GSTT2B or GSTM1 or GSTM5 or GSTM3 or MGST3 or PTGES or GSTO1 or HPGDS or GSTM4 or GSTA4 or GSTA3 or GSTA5 or GSTK1 or GSTM2 or GSTA1 or GSTA2 | 9755286
aldo-keto reductase (S-(9-deoxy-delta12-PGD2)-glutathione) | H+ + NADPH + S-(9-deoxy-delta12-PGD2)-glutathione ⇌ NADP+ + S-(11-hydroxy-9-deoxy-delta12-PGD2)-glutathione | cytosol | 1.1.1.188 | AKR1C3 | 9755286
arachidonate 15-lipoxygenase (dihomo-gamma-linolenate) | dihomo-gamma-linolenate + O2 → 15-HpETrE | cytosol | 1.13.11.33 | ALOX15 or ALOX15B | -
glutathione peroxidase (15-HpETrE) | 15-HpETrE + 2 GSH → 15(S)-HETrE + GSSG + H2O | cytosol | 1.11.1.9 | GPX7 or PRDX6 or GPX8 or GPX4 or GPX2 or GPX6 or GPX3 or GPX5 or GPX1 | 10617998, 1329675
prostaglandin-endoperoxide synthase (dihomo-gamma-linolenate) | dihomo-gamma-linolenate + 2 O2 → prostaglandin G1 | cytosol | 1.14.99.1 | PTGS2 or PTGS1 | 9115911, 9732298
prostaglandin-endoperoxide synthase (prostaglandin G1) | H+ + NADPH + prostaglandin G1 → H2O + NADP+ + prostaglandin H1 | cytosol | 1.14.99.1 | PTGS2 or PTGS1 | -
prostaglandin-E synthase (prostaglandin E1) | prostaglandin E1 ⇌ prostaglandin H1 | cytosol | 5.3.99.3 | PTGES3 or PTGES2 or PTGES | 9732298, 9115911
prostaglandin-endoperoxide synthase (dihomo-gamma-linolenate) | dihomo-gamma-linolenate + 2 O2 → prostaglandin G1 | endoplasmic reticulum | 1.14.99.1 | PTGS2 or PTGS1 | 9115911, 9732298
prostaglandin-endoperoxide synthase (prostaglandin G1) | H+ + NADPH + prostaglandin G1 → H2O + NADP+ + prostaglandin H1 | endoplasmic reticulum | 1.14.99.1 | PTGS2 or PTGS1 | -
scavenger receptor class F (prostaglandin A1) | H2O + prostaglandin A1 ⇌ prostaglandin E1 | cytosol | 4.2.1.- | SCARF2 | 234423
glutathione transferase (prostaglandin A1) | GSH + prostaglandin A1 ⇌ S-(PGA1)-glutathione | cytosol | 2.5.1.18 | MGST1 or GSTO2 or GSTP1 or MGST2 or GSTZ1 or GSTT2B or GSTM1 or GSTM5 or GSTM3 or MGST3 or PTGES or GSTO1 or HPGDS or GSTM4 or GSTA4 or GSTA3 or GSTA5 or GSTK1 or GSTM2 or GSTA1 or GSTA2 | 9755286
prostaglandin-A1 Delta-isomerase (prostaglandin A1) | prostaglandin A1 ⇌ prostaglandin C1 | cytosol | 5.3.3.9 | - | 234423
prostaglandin-A1 Delta-isomerase (prostaglandin B1) | prostaglandin B1 ⇌ prostaglandin C1 | cytosol | 5.3.3.9 | - | 234423

Subsystem: Prostaglandin biosynthesis